Organism: Homo sapiens
Source: CollecTRI2
Regulator class: other regulator or complex
Content: signed links from curated resources and from text mining of abstracts (ExTRI2); counts in brackets are statements of an increase or a decrease

Repressed targets (1):
- FASTKD5 (FASTK mitochondrial RNA regulator 5): SIGNOR (0 up, 3 down); PMID 25683715

Regulator: GRSF1 (G-rich RNA sequence binding factor 1)
